Organism: Arabidopsis thaliana
Source: ATRM (Arabidopsis Transcriptional Regulatory Map)

Activated targets (1):
- ICE1 (AT3G26744), basic helix-loop-helix (bHLH) DNA-binding superfamily protein: PMID 18641265

Regulon: SPCH regulon
Regulator gene: AT5G53210, basic helix-loop-helix (bHLH) DNA-binding superfamily protein
